hanpo-GEM: Alkane metabolism
Organism: Ogataea polymorpha
5 reactions and 1 gene.

1. long-chain alcohol dehydrogenase (C10) (y300004)
   decanol + H2O + 2 NAD ⇌ decanal + 2 H+ + 2 NADH  (cytoplasm)
   Genes: OLD_rhto_RHTO_01311

2. long-chain aldehyde dehydrogenase (C10) (y300025), EC 1.2.1.48
   decanal + H2O + NAD → decanoate + 2 H+ + NADH  (cytoplasm)
   Genes: OLD_rhto_RHTO_01311

3. long-chain alcohol dehydrogenase (C12) (y300006)
   dodecanol + H2O + 2 NAD ⇌ dodecanal + 2 H+ + 2 NADH  (cytoplasm)
   Genes: OLD_rhto_RHTO_01311

4. long-chain aldehyde dehydrogenase (C12) (y300026), EC 1.2.1.48
   dodecanal + H2O + NAD → decanoate + 2 H+ + NADH  (cytoplasm)
   Genes: OLD_rhto_RHTO_01311

5. long-chain alcohol dehydrogenase (C16) (y300008)
   hexadecanol + H2O + 2 NAD ⇌ hexadecanal + 2 H+ + 2 NADH  (cytoplasm)
   Genes: OLD_rhto_RHTO_01311